3-oxo-dihomo gamma linolenoyl-[acp] (cpd22078) in ModelSEED biochemistry

formula C34H56N3O10PR2S, charge 0; SMILES *[NH2+][C@@H](COP(=O)([O-])OCC(C)(C)[C@@H](O)C(=O)NCCC(=O)NCCSC(=O)CC(=O)CCCC/C=C\C/C=C\C/C=C\CCCCC)C(*)=O

Synonyms: 3-oxo-dihomogammalinolenoyl-acp

MetaCyc 3-oxo-dihomogammalinolenoyl-acp

Formed in:
- Malonyl-CoA + Malonyl-acyl-carrierprotein- + a gamma linolenoyl [acp] <=> CO2 + ACP + 3-oxo-dihomo gamma linolenoyl-[acp] (rxn23172)
Consumed in:
- H+ + 3-oxo-dihomo gamma linolenoyl-[acp] + NADH-P-OR-NOP <=> 3-hydroxy-dihomo gamma linolenoyl [acp] + NAD-P-OR-NOP (rxn23280, EC 1.1.1.100)